Pathway figure: Efficient 3-hydroxypropionic acid production by Acetobacter sp. CIP 58.66 through a feeding strategy based on pH control
Paper: Efficient 3-hydroxypropionic acid production by Acetobacter sp. CIP 58.66 through a feeding strategy based on pH control. Florence de Fouchécour, et al. AMB Express. 2021;11:130. PMC8452813, F1

Caption: Schematic representation of the metabolic pathway for 3-HP production from glycerol
